EC 1.17.3.2, xanthine oxidase (SABIO-RK enzyme)
Other names: xanthine:oxygen oxidoreductase; hypoxanthine oxidase; hypoxanthine:oxygen oxidoreductase; Schardinger enzyme; xanthine oxidoreductase; hypoxanthine-xanthine oxidase; xanthine:O2 oxidoreductase; xanthine:xanthine oxidase
Class: Oxidoreductases > Acting on -CH(2) groups > With oxygen as acceptor

Reactions measured:
- H2O + O2 + Hypoxanthine <-> Xanthine + H2O2
- H2O + O2 + Xanthine <-> Urate + H2O2
- 2 H2O + 2 O2 + 1-Methylnicotinamide <-> 2 H2O2 + N1-Methyl-2-pyridone-5-carboxamide + N1-Methyl-4-pyridone-5-carboxamide
- H2O + O2 + Benzaldehyde <-> H2O2 + Benzoate
- Xanthine + Nitrite <-> Urate + Nitric oxide
- NADH + H+ + Nitrite <-> NAD+ + H2O + Nitric oxide
- Nitrite + 2,3-Dihydroxybenzaldehyde <-> 2,3-Dihydroxybenzoate + Nitric oxide
- H2O + O2 + Purine nucleoside <-> H2O2 + 7,9-Dihydropurin-8-one ribonucleoside
- H2O + O2 + Purine 2'-deoxyribonucleoside <-> H2O2 + 7,9-Dihydropurin-8-one 2'-deoxyribonucleoside
- H2O + O2 + 2-Hydroxypurine <-> H2O2 + 2-Hydroxy-7,9-dihydropurin-8-one
- H2O + O2 + 2-Aminopurine <-> H2O2 + 2-Amino-7,9-dihydropurin-8-one
- H2O + O2 + 2-Aminopurine ribonucleoside <-> H2O2 + 2-Amino-7,9-dihydropurin-8-one ribonucleoside
- H2O + O2 + 2-Aminopurine 2'-deoxyribonucleoside <-> H2O2 + 2-Amino-7,9-dihydropurin-8-one 2'-deoxyribonucleoside
- H2O + O2 + 2-Aminopurine arabinonucleoside <-> H2O2 + 2-Amino-7,9-dihydropurin-8-one arabinonucleoside
- H2O + O2 + 6'-Deoxyacyclovir <-> H2O2 + 6-Deoxy-8-hydroxyacyclovir
- H2O + O2 + 6-Methylpurine <-> H2O2 + 6-Methyl-7,9-dihydropurin-8-one
- 2 H2O + 2 O2 + Hypoxanthine <-> Urate + 2 H2O2
- 2 H2O + 2 O2 + 3-Methylhypoxanthine <-> 2 H2O2 + 3-Methylurate
- 2 H2O + 2 O2 + 7-Methylhypoxanthine <-> 2 H2O2 + 7-Methylurate
- H2O + O2 + Inosine <-> H2O2 + 8-Hydroxyinosine
- H2O + O2 + 6-Methylaminopurine <-> H2O2 + 6-Methylamino-7,9-dihydropurin-8-one
- H2O + O2 + Guanosine <-> H2O2 + 8-Hydroxyguanosine
- H2O + O2 + Deoxyguanosine <-> H2O2 + 2'-Deoxy-8-hydroxyguanosine
- H2O + Adenine + O2 <-> H2O2 + 6-Amino-7,9-dihydropurin-8-one
- H2O + O2 + Allopurinol <-> H2O2 + Alloxanthine
- H2O + O2 + Formycin B <-> H2O2 + Oxoformycin B
- H2O + O2 + Purine <-> H2O2 + 7,9-Dihydropurin-8-one
- H2O + O2 + 6-Mercaptopurine <-> H2O2 + 6-Sulfanylidene-7,9-dihydro-3H-purin-8-one
- NAD+ + H2O + all-trans-Retinal <-> NADH + H+ + Retinoate
- H2O + O2 + 6-Deoxypenciclovir <-> H2O2 + Penciclovir